Molybdopterin biosynthesis in Vibrio cholerae serotype O1 (strain M66-2)

Class: Cofactor biosynthesis

Member: GTP 3',8-cyclase, gene moaA (VCM66_0979), UniProt C3LTS1, EC 4.1.99.22
  GTP + AH2 + S-adenosyl-L-methionine = (8S)-3',8-cyclo-7,8-dihydroguanosine 5'-triphosphate + 5'-deoxyadenosine + L-methionine + A + H(+) [RHEA:49576]
  Cofactors: [4Fe-4S] cluster
  Evidence for the pathway: by sequence model
Member: Cyclic pyranopterin monophosphate synthase, gene moaC (VCM66_0981), UniProt C3LTS3, EC 4.6.1.17
  (8S)-3',8-cyclo-7,8-dihydroguanosine 5'-triphosphate = cyclic pyranopterin phosphate + diphosphate [RHEA:49580]
  Evidence for the pathway: by sequence model
